Organism: Helicobacter acinonychis (strain Sheeba)

Member: Acyl carrier protein, gene acpP (Hac_0780), UniProt Q17XQ6
  Location: Cytoplasm
  Function: Carrier of the growing fatty acid chain in fatty acid biosynthesis.
  Evidence for the pathway: by sequence model
Member: Beta-ketoacyl-[acyl-carrier-protein] synthase III, gene fabH (Hac_0387), UniProt Q17YQ2, EC 2.3.1.180
  malonyl-[ACP] + acetyl-CoA + H(+) = 3-oxobutanoyl-[ACP] + CO2 + CoA [RHEA:12080]
  Location: Cytoplasm
  Evidence for the pathway: by sequence model

Pathway: fatty acid biosynthesis (lipid metabolism) in Helicobacter acinonychis (strain Sheeba).
